# MAPK15
Type: protein
Organism: Homo sapiens
Identifier: Q8TD08
Protein name: Mitogen-activated protein kinase 15

Curated causal relations that act on it:
- 17beta-estradiol (small molecule) up-regulates MAPK15 by chemical activation.
  Evidence (PMID 11043579; Homo sapiens, breast cancer cell): Estrogen rapidly activates the mitogen-activated protein kinases, erk-1 and erk-2, via an as yet unknown mechanism.
- MAPK15 (Mitogen-activated protein kinase 15) up-regulates MAPK15 by phosphorylation at Thr175 (GPEDQAVtEYVATRW), Tyr177 (EDQAVTEyVATRWYR).
  Evidence (PMID 16336213; Homo sapiens): Erk8 (extracellular-signal-regulated protein kinase 8) expressed in escherichia coli or insect cells was catalytically active and phosphorylated at both residues of the thr-glu-tyr motif.Our results suggest that the activity of erk8 in transfected hek-293 cells depends on the relative rates of erk8 autophosphorylation
- PPP2CA (Serine/threonine-protein phosphatase 2A catalytic subunit alpha isoform) down-regulates MAPK15 by dephosphorylation at Thr175 (GPEDQAVtEYVATRW).
  Evidence (PMID 16336213; Homo sapiens): Erk8 (extracellular-signal-regulated protein kinase 8) expressed in escherichia coli or insect cells was catalytically active and phosphorylated at both residues of the thr-glu-tyr motif. Dephosphorylation of the threonine residue by pp2a (protein serine/threonine phosphatase 2a) decreased erk8 activity by over 95% in vitro, whereas complete dephosphorylation of the tyrosine residue by ptp1b (protein tyrosine phosphatase 1b) decreased activity by only 15-20%
- PTPN1 (Tyrosine-protein phosphatase non-receptor type 1) down-regulates MAPK15 by dephosphorylation at Tyr177 (EDQAVTEyVATRWYR).
  Evidence (PMID 16336213; Homo sapiens): Erk8 (extracellular-signal-regulated protein kinase 8) expressed in escherichia coli or insect cells was catalytically active and phosphorylated at both residues of the thr-glu-tyr motif. Dephosphorylation of the threonine residue by pp2a (protein serine/threonine phosphatase 2a) decreased erk8 activity by over 95% in vitro, whereas complete dephosphorylation of the tyrosine residue by ptp1b (protein tyrosine phosphatase 1b) decreased activity by only 15-20%